atoh8 (ZFIN:ZDB-GENE-061215-7)
GO-CAM causal activity model. Organism: Danio rerio.

Annotated activities:
- atoh8 acts causally upstream of or within regulation of neural retina development [PMID 20532172]
- atoh8 acts causally upstream of or within heart looping [PMID 23836893]
- atoh8 acts causally upstream of or within swim bladder formation [PMID 23836893]
- atoh8 acts causally upstream of or within regulation of skeletal muscle cell differentiation [PMID 20532172]
- atoh8 acts causally upstream of or within heart development [PMID 23836893]